One subsystem of iECSP_1301, a genome-scale metabolic model of Escherichia coli O157:H7 str. TW14359: 22 reactions and 23 genes.

1. Alanyl-tRNA synthetase, EC 6.1.1.7
   L-Alanine + ATP + TRNA(Ala) => L-Alanyl-tRNA(Ala) + AMP + Diphosphate  (cytosol)
   Genes: alaS

2. Aspartyl-tRNA synthetase, EC 6.1.1.12, 6.1.1.23
   L-Aspartate + ATP + TRNA(Asp) => AMP + L-Aspartyl-tRNA(Asp) + Diphosphate  (cytosol)
   Genes: aspS

3. Arginyl-tRNA synthetase, EC 6.1.1.19
   L-Arginine + ATP + TRNA(Arg) => AMP + L-Arginyl-tRNA(Arg) + Diphosphate  (cytosol)
   Genes: argS

4. Asparaginyl-tRNA synthetase, EC 6.1.1.22
   L-Asparagine + ATP + TRNA Asn => AMP + L-Asparaginyl-tRNA(Asn) + Diphosphate  (cytosol)
   Genes: asnS

5. Cysteinyl-tRNA synthetase, EC 6.1.1.16, 6.1.1.15
   ATP + L-Cysteine + TRNA(Cys) => AMP + L-Cysteinyl-tRNA(Cys) + Diphosphate  (cytosol)
   Genes: cysS

6. Glutaminyl-tRNA synthetase, EC 6.1.1.18
   ATP + L-Glutamine + TRNA(Gln) => AMP + L-Glutaminyl-tRNA(Gln) + Diphosphate  (cytosol)
   Genes: glnS

7. Glycyl-tRNA synthetase, EC 6.1.1.14
   ATP + Glycine + TRNA(Gly) => AMP + Glycyl-tRNA(Gly) + Diphosphate  (cytosol)
   Genes: glyS and glyQ

8. Histidyl-tRNA synthetase, EC 6.1.1.21
   ATP + L-Histidine + TRNA(His) => AMP + L-Histidyl-tRNA(His) + Diphosphate  (cytosol)
   Genes: hisS

9. Isoleucyl-tRNA synthetase, EC 6.1.1.5
   ATP + L-Isoleucine + TRNA(Ile) => AMP + L-Isoleucyl-tRNA(Ile) + Diphosphate  (cytosol)
   Genes: ileS

10. Leucyl-tRNA synthetase, EC 6.1.1.4
   ATP + L-Leucine + TRNA(Leu) => AMP + L-Leucyl-tRNA(Leu) + Diphosphate  (cytosol)
   Genes: leuS

11. Lysyl-tRNA synthetase, EC 6.1.1.6
   ATP + L-Lysine + TRNA(Lys) => AMP + L-Lysine-tRNA (Lys) + Diphosphate  (cytosol)
   Genes: lysS

12. Methionyl-tRNA synthetase, EC 6.1.1.10
   ATP + L-Methionine + TRNA(Met) => AMP + L-Methionyl-tRNA (Met) + Diphosphate  (cytosol)
   Genes: metG

13. Methionyl-tRNA formyltransferase, EC 2.1.2.9
   10-Formyltetrahydrofolate + L-Methionyl-tRNA (Met) => N-Formylmethionyl-tRNA + H+ + 5,6,7,8-Tetrahydrofolate  (cytosol)
   Genes: fmt

14. Phenylalanyl-tRNA synthetase, EC 6.1.1.20
   ATP + L-Phenylalanine + TRNA(Phe) => AMP + L-Phenylalanyl-tRNA(Phe) + Diphosphate  (cytosol)
   Genes: pheT and pheS

15. Prolyl-tRNA synthetase, EC 6.1.1.15
   ATP + L-Proline + TRNA(Pro) => AMP + Diphosphate + L-Prolyl-tRNA(Pro)  (cytosol)
   Genes: proS

16. Seryl-tRNA synthetase, EC 6.1.1.11
   ATP + L-Serine + TRNA(Ser) => AMP + Diphosphate + L-Seryl-tRNA(Ser)  (cytosol)
   Genes: serS

17. Seryl-tRNA synthetase (selenocystein), EC 6.1.1.11
   ATP + L-Serine + TRNA(SeCys) => AMP + Diphosphate + L-Seryl-tRNA(Sec)  (cytosol)
   Genes: serS

18. Selenocysteine synthase, EC 2.9.1.1
   Selenophosphate + L-Seryl-tRNA(Sec) => H+ + Phosphate + L-Selenocysteinyl-tRNA(Sec)  (cytosol)
   Genes: selA

19. Tryptophanyl-tRNA synthetase, EC 6.1.1.2
   ATP + TRNA(Trp) + L-Tryptophan => AMP + Diphosphate + L-Tryptophanyl-tRNA(Trp)  (cytosol)
   Genes: trpS

20. Threonyl-tRNA synthetase, EC 6.1.1.3
   ATP + L-Threonine + TRNA(Thr) => AMP + Diphosphate + L-Threonyl-tRNA(Thr)  (cytosol)
   Genes: thrS

21. Tyrosyl-tRNA synthetase, EC 6.1.1.1
   ATP + TRNA(Tyr) + L-Tyrosine => AMP + Diphosphate + L-Tyrosyl-tRNA(Tyr)  (cytosol)
   Genes: tyrS

22. Valyl-tRNA synthetase, EC 6.1.1.9
   ATP + TRNA(Val) + L-Valine => AMP + Diphosphate + L-Valyl-tRNA(Val)  (cytosol)
   Genes: valS

Subsystem: tRNA Charging